MNXR198055: oxepin-CoA hydrolase

Reaction: 2-oxepin-2(3H)-ylideneacetyl-CoA (MNXM1371493) + H2O (WATER) = 3-oxo-5,6-dehydrosuberyl-CoA semialdehyde (MNXM733565)
Mass and charge balanced.
EC numbers: 3.3.2.12 (oxepin-CoA hydrolase)

The same reaction in each source database:
- MetaCyc RXNMETA-12671: 2-oxepin-2(3H)-ylideneacetyl-CoA + H2O => 3-oxo-5,6-didehydrosuberyl-CoA semialdehyde
